Pathway figure: Bornyl cis-4-hydroxycinnamate-induced apoptotic pathway
Paper: The Effect of Bornyl cis-4-Hydroxycinnamate on Melanoma Cell Apoptosis Is Associated with Mitochondrial Dysfunction and Endoplasmic Reticulum Stress. Tzu-Yen Yang, et al. Int J Mol Sci. 2018 May;19(5):1370. PMC5983650, F9
Text mining of the figure suggests these Homo sapiens genes: BAX, BID, CALR, BAD, EIF2A, ATF4

Caption: Bornyl cis-4-hydroxycinnamate-induced apoptotic pathway in A2058 and A375 melanoma cells. The anti-ancer effect of bornyl cis-4-hydroxycinnamate is mediated by the induction of mitochondria dysfunction and ER stress signaling pathways.
